MNXR181299: alcohol dehydrogenase [NAD(P)+]

Reaction: NADH (MNXM10) + (R)-(+)-citronellal (MNXM5387) = hotrienol (MNXM56668) + NAD(+) (MNXM8)
Not balanced or not checked.
EC numbers: 1.1.1.71 (alcohol dehydrogenase [NAD(P)(+)])

The same reaction in each source database:
- ModelSEED rxn35964 (alcohol dehydrogenase [NAD(P)+]; ALCOHOL-DEHYDROGENASE-NADP+-RXN.c.metaexp.CPD-12885_CPD-7983_NAD_NADH; alcohol dehydrogenase [NAD(P)]; alcohol:NAD(P)+ oxidoreductase; aldehyde reductase (NADPH/NADH); retinal reductase): NAD + 3 H+ + hotrienol = NADH + (R)-(+)-Citronellal
